Adenosylcobalamin biosynthesis in Salmonella heidelberg (strain SL476)

Class: Cofactor biosynthesis

Member: Cobalt transport protein CbiN, gene cbiN (SeHA_C2244), UniProt B4T8X4
  Location: Cell inner membrane; Multi-pass membrane protein
  Function: Part of the energy-coupling factor (ECF) transporter complex CbiMNOQ involved in cobalt import.
  Evidence for the pathway: by sequence model
Member: Cobyric acid synthase, gene cobQ (SeHA_C2241), UniProt B4T8X1
  Function: Catalyzes amidations at positions B, D, E, and G on adenosylcobyrinic A,C-diamide. NH(2) groups are provided by glutamine, and one molecule of ATP is hydrogenolyzed for each amidation.
  Evidence for the pathway: by sequence model

Sub-pathway: precorrin-2 from uroporphyrinogen III
Step 1 of 1: Siroheme synthase, gene cysG (SeHA_C3784), UniProt B4TKQ4, EC 2.1.1.107, 1.3.1.76, 4.99.1.4
  uroporphyrinogen III + 2 S-adenosyl-L-methionine = precorrin-2 + 2 S-adenosyl-L-homocysteine + H(+) [RHEA:32459]
  precorrin-2 + NAD(+) = sirohydrochlorin + NADH + 2 H(+) [RHEA:15613]
  siroheme + 2 H(+) = sirohydrochlorin + Fe(2+) [RHEA:24360]
  Evidence for the pathway: by sequence model

Sub-pathway: sirohydrochlorin from precorrin-2
Step 1 of 1: Siroheme synthase, gene cysG (SeHA_C3784), UniProt B4TKQ4, EC 2.1.1.107, 1.3.1.76, 4.99.1.4
  uroporphyrinogen III + 2 S-adenosyl-L-methionine = precorrin-2 + 2 S-adenosyl-L-homocysteine + H(+) [RHEA:32459]
  precorrin-2 + NAD(+) = sirohydrochlorin + NADH + 2 H(+) [RHEA:15613]
  siroheme + 2 H(+) = sirohydrochlorin + Fe(2+) [RHEA:24360]
  Evidence for the pathway: by sequence model

Sub-pathway: cob(II)yrinate a,c-diamide from sirohydrochlorin (anaerobic route)
Step 6 of 10: Cobalt-precorrin-5B C(1)-methyltransferase, gene cbiD (SeHA_C2254), UniProt B4T8Y4, EC 2.1.1.195
  Co-precorrin-5B + S-adenosyl-L-methionine = Co-precorrin-6A + S-adenosyl-L-homocysteine [RHEA:26285]
  Function: Catalyzes the methylation of C-1 in cobalt-precorrin-5B to form cobalt-precorrin-6A.
  Evidence for the pathway: by sequence model

Sub-pathway: adenosylcobalamin from cob(II)yrinate a,c-diamide
Step 7 of 7: Adenosylcobinamide-GDP ribazoletransferase, gene cobS (SeHA_C2239), UniProt B4T8W9, EC 2.7.8.26
  alpha-ribazole + adenosylcob(III)inamide-GDP = adenosylcob(III)alamin + GMP + H(+) [RHEA:16049]
  alpha-ribazole 5'-phosphate + adenosylcob(III)inamide-GDP = adenosylcob(III)alamin 5'-phosphate + GMP + H(+) [RHEA:23560]
  Cofactors: Mg(2+)
  Location: Cell inner membrane; Multi-pass membrane protein
  Function: Joins adenosylcobinamide-GDP and alpha-ribazole to generate adenosylcobalamin (Ado-cobalamin). Also synthesizes adenosylcobalamin 5'-phosphate from adenosylcobinamide-GDP and alpha-ribazole 5'-phosphate.
  Evidence for the pathway: by sequence model
